foxo3a (ZFIN:ZDB-GENE-050116-1)
GO-CAM causal activity model. Organism: Danio rerio.

Annotated activities:
- foxo3a acts causally upstream of or within regulation of neuron apoptotic process [PMID 20674670]
- foxo3a acts causally upstream of or within regulation of nervous system development [PMID 20674670]